Organism: Homo sapiens
Source: HGNC, functional category of intercellular communication
Parent category: ligand

Members (6):
- CCN1, CCN2, CCN3, CCN4, CCN5, CCN6

Category: ccn